Automatic matches of the figure's words to Homo sapiens gene names (unchecked): C5, C6, C7, C8A, C8B, C8G, C9, TNFRSF10B, FUS, ROCK1, CASP1, CASP2, CASP4, CASP5, CASP6, CASP8, CASP9, CASP10, CASP12, CASP14, CASP3, CASP7, TP53, TP63, TP73, TNFSF14, CDKN1A, TCEAL1, NSG1, H3P16

Caption: Methods to facilitate the release of EVs. ① Acute Hypoxia: Catabolism of HIF-1α is inhibited by acute hypoxia, which stabilizes the P53 gene and activates the P21 gene, leading to apoptosis and promoting the release of EVs (–). ② UV: After UV irradiation, a large number of free radicals are generated to attack nucleic acids and proteins, causing apoptosis and increasing the release of EVs (). ③ Photodynamic Treatment: Laser irradiation at a specific wavelength excites the tissue-absorbing photosensitizer, and the excited state of the photosensitizer transmits energy to the surrounding oxygen, generating strongly reactive monomorphic oxygen, which may reacts oxidatively with the surrounding neighboring biomolecules, resulting in a cytotoxic effect that causes apoptosis and also promoting the release of EVs (). ④ Complement Proteins: The membrane attack complex (MAC) is composed of complement proteins (C5b, C6, C7, C8 and C9). MAC is cleared from the cell surface by cytosolic or cytocytic action to help release EVs (, ). ⑤ Chemotherapy: The use of chemotherapeutic agents (e.g., doxorubicin, methotrexate, and cisplatin) causes cellular damage and EVs release (, ). ⑥ Toxic Lipids: Toxic lipids activates the DR5 pro-apoptotic signaling cascade, which in turn activates ROCK1 and promotes the release of EVs from hepatocytes (). ⑦ Nutritional Deficiency: Activation of Caspase 3, ROCK1 signaling pathway and promotion the release of EVs (). ⑧ Infection factors () and ⑨ focused ultrasound () can also promote the release of EVs.
Paper: Extracellular Vesicles and Hepatocellular Carcinoma: Opportunities and Challenges. Juan Wang, et al. Front Oncol. 2022;12:884369. PMC9175035, F2
Pathway figure: Extracellular Vesicles and Hepatocellular Carcinoma: Opportunities and Challenges
